HTR7
Type: protein
Organism: Homo sapiens
Identifier: P34969
Protein name: 5-hydroxytryptamine receptor 7

Curated causal relations that act on it:
serotonin (small molecule) up-regulates the activity of HTR7 by chemical activation.
  Evidence (PMID 25601315; Homo sapiens, neuron): Serotonin or 5-hydroxytryptamine (5-HT) remains one of the most widely studied chemical messengers. Serotonin produces a myriad of physiological effects in humans, mediated through 14 distinct receptor subtypes, of which 13 are G protein coupled receptors (GPCRs), and one ligand-gated cation channel

serotonin(1+) (small molecule) up-regulates the activity of HTR7 by chemical activation.
  Evidence (PMID 31160049; Homo sapiens, HEK-293A cell; Ligand-GPCR dataset): Here we systematically quantified ligand-induced interactions between 148 GPCRs and all 11 unique G alpha subunit C-termini. For each receptor, we probed chimeric G alpha subunit activation via a transforming growth factor-alpha (TGF alpha) shedding response in HEK293 cells lacking endogenous Gq/11- and G12/13- signaling.   We defined positive coupling if any member of the subfamily scored LogRAi ≥ -1 and negative coupling if all of the members scored LogRAi < -1 (Figure 3A-B). ROC analysis gives AUC = 0.78 (Figure S4A) when considering high-confidence known coupling data and suggested a threshold of LogRAi ≥ -1.0 for defining true couplings.   The score associated to this interaction has a LogRAi ≥ -1.0.

lurasidone (chemical) down-regulates the activity of HTR7 by chemical inhibition.
  Evidence (PMID 20404009; Cricetulus longicaudatus, CHO cell): In vitro functional assays demonstrated that lurasidone acts as an antagonist at D2 and 5-HT7 receptors and as a partial agonist at the 5-HT1A receptor subtype.